Drug: Dried sodium sulfite (JP19)
KEGG drug D09002
Also called: Sodium sulfite (NF)

## Properties
Formula: SO3. 2Na
Exact mass: 125.9364
Mol weight: 126.05

## Efficacy
Antioxidant

## Cross-references
CAS: 7757-83-7
PubChem: 96025685
ChEBI: 86477
LigandBox: D09002
J-GLOBAL: J3.108I
